MNXR187511: cis-delta11-3-oxo-C30:1-[acyl-carrier protein] synthase

Reaction: O-[S-3-oxo-(11Z-triacontenoylpantetheine)-4'-phosphoryl]-L-serine residue + CO2 + ACP = O-[S-(9Z-octacosenoylpantetheine)-4'-phosphoryl]-L-serine residue + Malonyl-acyl-carrierprotein-
Not balanced or not checked.
Compounds:
- O-[S-3-oxo-(11Z-triacontenoylpantetheine)-4'-phosphoryl]-L-serine residue (MNXM11073; chebi:87865), C44H79N3O10PS*2, charge -1, SMILES [*]N[C@@H](COP(=O)([O-])OCC(C)(C)[C@@H](O)C(=O)NCCC(=O)NCCSC(=O)CC(=O)CCCCCCC/C=C\CCCCCCCCCCCCCCCCCC)C([*])=O
- CO2 (MNXM13; chebi:16526), CO2, charge 0, SMILES O=C=O
- ACP (MNXM740696; seedM:cpd11493)
- O-[S-(9Z-octacosenoylpantetheine)-4'-phosphoryl]-L-serine residue (MNXM11100; chebi:87864), C42H77N3O9PS*2, charge -1, SMILES [*]N[C@@H](COP(=O)([O-])OCC(C)(C)[C@@H](O)C(=O)NCCC(=O)NCCSC(=O)CCCCCCC/C=C\CCCCCCCCCCCCCCCCCC)C([*])=O
- Malonyl-acyl-carrierprotein- (MNXM731940; seedM:cpd11492)

The same reaction in each source database:
- ModelSEED rxn47559 (cis-delta11-3-oxo-C30:1-[acyl-carrier protein] synthase): Malonyl-acyl-carrierprotein- + a cis-delta9-C28:1-[acp] = CO2 + ACP + a cis-delta11-3-oxo-C30:1-[acp]
